zwf
Escherichia coli K-12 MG1655, RegulonDB 14.5

Location: 1934839-1936314, reverse strand
Promoter sequences: the transcription start is the capital letter

Genes in order:
1. zwf (b1852): NADP+-dependent glucose-6-phosphate dehydrogenase

Transcription units:
- zwf, from promoter zwfp (sigma70), start -62 from zwf, sequence tcgcacgggtggataagcgtttacagttttcgcaagctcgtaaaagcagtacagtgcaccGtaagaaaattacaagtatac; activated by MarA, Rob, SoxS; repressed by Cra, [2Fe-2S] cluster, FNR. Unrated evidence, PMID 7896685, 12889026, 21272324, 23274360.
